NEJ1 Scer NHEJ DSB end binding and stimulation of ligation
GO-CAM causal activity model. Organism: Saccharomyces cerevisiae S288C.
Gene products: NEJ1

Activities:
1. DNA end binding, enabled by NEJ1 [direct assay: PMID 21149442]
   occurs in: site of double-strand break [PMID 21149442]
   part of: double-strand break repair via nonhomologous end joining [PMID 21149442]